Ortholog: Y-box-binding protein 2
KEGG ortholog K09277
Symbol: YBX2

[Functional classification]
  KEGG Orthology (KO) > Brite Hierarchies > Protein families: genetic information processing > Transcription factors
  Transcription factors > Eukaryotic type > beta-Scaffold factors with minor groove contacts > Cold-shock domain factors, FRG Y2-like

[Genes in model organisms]
  Homo sapiens (human): YBX2
  Mus musculus (house mouse): Ybx2
  Rattus norvegicus (rat): Ybx2

[References]
  Tafuri SR and Wolffe AP. Xenopus Y-box transcription factors: molecular cloning, functional analysis and developmental regulation. Proc Natl Acad Sci U S A 87:9028-32 (1990) PMID:2247479
